Regulated entity: RPS3
Type: protein
Organism: Homo sapiens
Identifier: P23396
Protein name: Small ribosomal subunit protein uS3

Curated causal relations that act on it:
AKT (protein family: AKT1, AKT2, AKT3) up-regulates the activity of RPS3 by phosphorylation at Thr70 (GRRIRELtAVVQKRF).
  Evidence (PMID 20605787; Rattus norvegicus, PC12-AC cell): Here, we show that human RPS3 is a physiological target of Akt kinase and a novel mediator of neuronal apoptosis. NGF stimulation resulted in phosphorylation of threonine 70 of RPS3 by Akt, and this phosphorylation was required for Akt binding to RPS3.our experiment demonstrated that Akt up-regulates the endonuclease activity of RPS3 via phosphorylation and led us to believe that Akt phosphorylation of RPS3 after DNA damage is an antiapoptotic signal or a molecular switch that extends the life of a cell after DNA damage.

AKT1 (RAC-alpha serine/threonine-protein kinase) up-regulates the activity of RPS3 by phosphorylation at Thr70 (GRRIRELtAVVQKRF).
  Evidence (PMID 20605787; Rattus norvegicus, PC12-AC cell): Here, we show that human RPS3 is a physiological target of Akt kinase and a novel mediator of neuronal apoptosis. NGF stimulation resulted in phosphorylation of threonine 70 of RPS3 by Akt, and this phosphorylation was required for Akt binding to RPS3.our experiment demonstrated that Akt up-regulates the endonuclease activity of RPS3 via phosphorylation and led us to believe that Akt phosphorylation of RPS3 after DNA damage is an antiapoptotic signal or a molecular switch that extends the life of a cell after DNA damage.

CDK1 (Cyclin-dependent kinase 1) up-regulates RPS3 by phosphorylation at Thr221 (KDEILPTtPISEQKG).
  Evidence (PMID 21871177; Homo sapiens): These results suggest that the phosphorylation of rps3 by cdk1 occurs at thr221 during g2/m phase and, moreover, that this event is important for nuclear accumulation of rps3.

IKBKB (Inhibitor of nuclear factor kappa-B kinase subunit beta) up-regulates the activity of RPS3 by phosphorylation at Ser209 (KPLPDHVsIVEPKDE).
  Evidence (PMID 21399639; Homo sapiens): IKKbeta overexpression activated NF-kappaB measured by luciferase assays , and also induced the nuclear translocation of wild-type, but not S209A, RPS3 (XREF_FIG). Therefore, RPS3 S209 phosphorylation by IKKβ is apparently required for RPS3 in directing NF-κB to a specific subset of target genes.

MAPK1 (Mitogen-activated protein kinase 1) up-regulates RPS3 by phosphorylation at Thr42 (SGVEVRVtPTRTEII).
  Evidence (PMID 15950189; Homo sapiens): Erk phosphorylates threonine 42 residue of ribosomal protein s3.

MAPK3 (Mitogen-activated protein kinase 3) up-regulates RPS3 by phosphorylation at Thr42 (SGVEVRVtPTRTEII).
  Evidence (PMID 15950189; Homo sapiens): Erk phosphorylates threonine 42 residue of ribosomal protein s3.

PRKCD (Protein kinase C delta type) up-regulates RPS3 by phosphorylation at Ser6 (sKKRKFVA), Thr221 (KDEILPTtPISEQKG).
  Evidence (PMID 15950189; Homo sapiens): It has been shown previously that ribosomal protein s3 (rps3)
  Evidence (PMID 19059439; Homo sapiens): Here we show that pkcdelta phosphorylates rps3 resulting in its mobilization in the nucleus to repair damaged dna. Phosphorylated rps3 was only detected in non-ribosomal rps3 and the repair endonuclease activity of rps3 was increased by its phosphorylation.
  Evidence (PMID 19059439; Homo sapiens): Here we show that pkcdelta phosphorylates rps3 resulting in its mobilization in the nucleus to repair damaged dna. pkc? Kinase assay then indicated that at least two residues, serine 6 and threonine 221, are phosphorylated by pkc?

PRKCD (Protein kinase C delta type) up-regulates the activity of RPS3 by phosphorylation at Thr221 (KDEILPTtPISEQKG), Ser6 (sKKRKFVA).
  Evidence (PMID 19059439; Homo sapiens): Here we show that PKCδ phosphorylates rpS3 resulting in its mobilization in the nucleus to repair damaged DNA

Host translation inhibitor nsp1 (Replicase polyprotein 1ab, Severe acute respiratory syndrome coronavirus 2) down-regulates the activity of RPS3 by binding.
  Evidence (PMID 33188728; in vitro): Nsp1 Locks the 40S in a Conformation Incompatible with mRNA Loading and Disrupts Initiation Factor Binding. Molecular interactions between C-Nsp1 and 40S ribosome components, including uS3, h18, and uS5.

PPP2CA (Serine/threonine-protein phosphatase 2A catalytic subunit alpha isoform) down-regulates RPS3 by dephosphorylation at Ser6 (sKKRKFVA).
  Evidence (PMID 15950189; Homo sapiens): We identified that pp2a interacts with wild-type rps3, but not with mutants (s6a/t221a) (fig. 8), and that it associates with the n-terminal region of rps3 (fig. 2). From our results presented here, we conclude that pp2a is involved in the dephosphorylation of phosphorylated rps3 by pkc, and that serine 6 on the n-terminal region of rps3 appears to mediate the pp2a recruitment.

ERK1/2 (protein family: MAPK3, MAPK1) acts, with unknown effect, on RPS3 by phosphorylation.
  Evidence (PMID 15950189; Homo sapiens; inferred from 70% family members): Erk phosphorylates threonine 42 residue of ribosomal protein s3.

Gbeta (protein family: GNB5, GNB3, GNB1, GNB2, GNB4) acts, with unknown effect, on RPS3 by phosphorylation.
  Evidence (PMID 15950189; Homo sapiens; inferred from 70% family members): Erk phosphorylates threonine 42 residue of ribosomal protein s3.

MAPK1 (Mitogen-activated protein kinase 1) acts, with unknown effect, on RPS3 by phosphorylation at Thr42 (SGVEVRVtPTRTEII).
  Evidence (PMID 15950189; Homo sapiens): Erk phosphorylates threonine 42 residue of ribosomal protein s3.

MAPK3 (Mitogen-activated protein kinase 3) acts, with unknown effect, on RPS3 by phosphorylation at Thr42 (SGVEVRVtPTRTEII).
  Evidence (PMID 15950189; Homo sapiens): Erk phosphorylates threonine 42 residue of ribosomal protein s3.